Organism: Saccharomyces cerevisiae S288C

Components:
RSC6 (Chromatin structure-remodeling complex protein RSC6, UniProt P25632)
STH1 (Nuclear protein STH1/NPS1, UniProt P32597)
NPL6 (Chromatin structure-remodeling complex subunit RSC7, UniProt P32832)
LDB7 (Chromatin structure-remodeling complex protein RSC14, UniProt P38210)
RSC30 (Chromatin structure-remodeling complex protein RSC30, UniProt P38781)
RSC8 (Chromatin structure-remodeling complex protein RSC8, UniProt P43609)
RTT102 (Regulator of Ty1 transposition protein 102, UniProt P53330)
RSC4 (Chromatin structure-remodeling complex subunit RSC4, UniProt Q02206)
RSC9 (Chromatin structure-remodeling complex subunit RSC9, UniProt Q03124)
ARP9 (Actin-like protein ARP9, UniProt Q05123)
SFH1 (Chromatin structure-remodeling complex subunit SFH1, UniProt Q06168)
RSC2 (Chromatin structure-remodeling complex subunit RSC2, UniProt Q06488)
RSC3 (Chromatin structure-remodeling complex protein RSC3, UniProt Q06639)
RSC58 (Chromatin structure-remodeling complex protein RSC58, UniProt Q07979)
ARP7 (Actin-related protein 7, UniProt Q12406)
HTL1 (High temperature lethal protein 1, UniProt Q9URQ5)

EC: 3.6.4.12
Rhea reactions: RHEA:13065
PDB structures: 6k15
EMDB maps: EMD-9905
Evidence: biological system reconstruction evidence based on inference from background scientific knowledge used in manual assertion (ECO:0005547)
References: PMID 31672915, PMID 31886770

Complex: RSC chromatin remodelling complex, variant RSC2
Complex Portal accession: CPX-1888
Also called: RSC complex, RSC2 form; chromatin structure remodeling complex; remodel the structure of chromatin complex

Member of the SWI/SNF family of ATP-dependent chromatin remodelers with a role in contributing to the integrity of centromeric DNA. The RSC complex is generally recruited to RNA polymerase III promoters and is specifically recruited to RNA polymerase II promoters by transcriptional activators and repressors where it is responsible for the transfer of a histone octamer from a nucleosome core particle to naked DNA. The reaction requires ATP and involves an activated RSC-nucleosome intermediate. The remodeling reaction also involves DNA translocation, DNA twist and conformational change. As a reconfigurer of centromeric and flanking nucleosomes, the RSC complex is required both for proper kinetochore function in chromosome segregation and, via a PKC1-dependent signaling pathway, for organization of the cellular cytoskeleton. It is also involved in non-homologous end joining.

Gene Ontology: ATPase-dependent chromatin remodeler activity (GO:0140658); RSC-type complex (GO:0016586); chromatin remodeling (GO:0006338); chromatin binding (GO:0003682)